Compound: 9-Fluoro-11beta-hydroxy-16alpha-methylpregn-4-ene-3,20-dione
KEGG compound C15317

[Properties]
* Formula: C22H31FO3
* Exact mass: 362.2257
* Mol weight: 362.4781

[Cross-references]
* PubChem: 17396314
* ChEBI: 79819
* NIKKAJI: J2.793.851E
